Coenzyme A biosynthesis in Lysinibacillus sphaericus (strain C3-41)

Class: Cofactor biosynthesis

Sub-pathway: CoA from (R)-pantothenate
Step 4 of 5: Phosphopantetheine adenylyltransferase, gene coaD (Bsph_1414), UniProt B1HPW8, EC 2.7.7.3
  (R)-4'-phosphopantetheine + ATP + H(+) = 3'-dephospho-CoA + diphosphate [RHEA:19801]
  Cofactors: Mg(2+)
  Location: Cytoplasm
  Function: Reversibly transfers an adenylyl group from ATP to 4'-phosphopantetheine, yielding dephospho-CoA (dPCoA) and pyrophosphate.
  Evidence for the pathway: by sequence model
